Drug: Elenestinib (USAN)
KEGG drug D12450

Properties:
- Formula: C27H29FN10O
- Exact mass: 528.2510
- Mol weight: 528.58

Efficacy:
- Autoimmune disease treatment

Targets:
- KIT (CD117)

Pathways of the targets:
- MAPK signaling pathway (hsa04010)
- Ras signaling pathway (hsa04014)

Classification:
- Target-based classification of drugs > Protein kinases > Receptor tyrosine kinases (RTK) > PDGFR family > KIT (CD117)

Comment:
- Treatment of indolent systemic mastocytosis

Cross-references:
- CAS: 2505078-08-8
- PubChem: 497620863
